cellulose degradation II (fungi)

Source: MetaCyc pathway diagram

Identifier: PWY-6788

Processes:
1. H2O + a cellodextrin => β-D-cellobiose
   catalysed by: CBHI; CbhA; exoglucanase 1; CBH II (inhibited by β-D-glucopyranose); exoglucanase 3; CelK (needs or is activated by Ca2+) (inhibited by β-D-cellobiose)
2. H2O + β-D-cellobiose => 2 D-glucopyranose
   catalysed by: Cel3a [extracellular region]; Cel1a
3. cellulose + H2O => 2 a cellodextrin
   catalysed by: LecB; BcsZ [extracellular region]; CelW; CelD [extracellular region]; CelB [extracellular region]; XghA; endoglucanase Cel5A; CelH [extracellular region]; endoglucanase Cel12A; EG-I [extracellular region]; CelR; Cel61b [extracellular region]; endoglucanase 1; Kor; CelF [extracellular region]; CelA [extracellular region]; CelN; CelJ; Cel12A [extracellular region]; Cel61a [extracellular region]; CelQ; endoglucanase-6B; Cel45a [extracellular region]; CelE [extracellular region]; CelP; CelG [extracellular region]; Cel5a [extracellular region] (needs or is activated by (carboxymethyl)cellulose [extracellular region]); CelT
